Pathway: S-adenosyl-L-methionine biosynthesis
Organism: Bacillus anthracis (strain A0248)

Class: Amino-acid biosynthesis

Sub-pathway: S-adenosyl-L-methionine from L-methionine
Step 1 of 1: S-adenosylmethionine synthase, gene metK (BAA_5031), UniProt C3PCC4, EC 2.5.1.6
  L-methionine + ATP + H2O = S-adenosyl-L-methionine + phosphate + diphosphate [RHEA:21080]
  Cofactors: Mg(2+), K(+)
  Location: Cytoplasm
  Function: Catalyzes the formation of S-adenosylmethionine (AdoMet) from methionine and ATP. The overall synthetic reaction is composed of two sequential steps, AdoMet formation and the subsequent tripolyphosphate hydrolysis which occurs prior to release of AdoMet from the enzyme.
  Evidence for the pathway: by sequence model
